Biotin biosynthesis in Actinobacillus pleuropneumoniae serotype 7 (strain AP76)

Class: Cofactor biosynthesis

Sub-pathway: biotin from 7,8-diaminononanoate
Step 2 of 2: Biotin synthase, gene bioB (APP7_0118), UniProt B3GZV8, EC 2.8.1.6
  (4R,5S)-dethiobiotin + (sulfur carrier)-SH + 2 reduced [2Fe-2S]-[ferredoxin] + 2 S-adenosyl-L-methionine = (sulfur carrier)-H + biotin + 2 5'-deoxyadenosine + 2 L-methionine + 2 oxidized [2Fe-2S]-[ferredoxin] [RHEA:22060]
  Cofactors: [4Fe-4S] cluster, [2Fe-2S] cluster
  Evidence for the pathway: by sequence model
